Reaction: AMP-PNP + PrsA <-> Enzyme-ligand complex (SABIO-RK)

Mycobacterium tuberculosis: ribose-phosphate diphosphokinase (EC 2.7.6.1), prs (P9WKE3). Source: Biochemical characterization of the Mycobacterium tuberculosis phosphoribosyl-1-pyrophosphate synthetase (PMID 21045009).
  - PrsA + AMP-PNP => Enzyme-ligand complex; activated by Phosphate; cofactor Mn2+; Hill coefficient(AMP-PNP) 4, concentration(PrsA) 7e-05 M, concentration(Mn2+) 0.002 M, concentration(AMP-PNP) 0 to 0.0001 M, Kd(AMP-PNP) 3.102e-05 ± 6.2e-07 M
  - PrsA + AMP-PNP => Enzyme-ligand complex; activated by Phosphate; cofactor Mn2+; concentration(AMP-PNP) 0 to 0.0001 M, concentration(PrsA) 7e-05 M, Hill coefficient(AMP-PNP) 5, concentration(D-Ribose 5-phosphate) 0.005 M, Kd(AMP-PNP) 2.822e-05 ± 5.4e-07 M, concentration(Mn2+) 0.002 M